diaminochlorotriazine
Rattus norvegicus, Comparative Toxicogenomics Database, MeSH C526766

Diaminochlorotriazine results in decreased activity of protein:
- Gpx1 (PMID 36181348)

Effects on cell and tissue processes:
- diaminochlorotriazine results in increased hydrogen peroxide biosynthetic process, in Mitochondria (PMID 36181348)
- diaminochlorotriazine results in decreased mitochondrial respiratory chain complex assembly, in Brain, Mitochondrial Membranes (PMID 36181348)
- diaminochlorotriazine results in increased negative regulation of mitochondrial membrane potential, in Brain, Mitochondrial Membranes (PMID 36181348)
